RHEA:70447: an N(1)-methyl-2'-deoxyadenosine in single-stranded DNA + 2-oxoglutarate + O2 = a 2'-deoxyadenosine in single-stranded DNA + formaldehyde + succinate + CO2 + H(+)

Left side:
- an N(1)-methyl-2'-deoxyadenosine in single-stranded DNA: GENERIC:17895; reactive part N(1)-methyl-dAMP residue (CHEBI:139096)
- 2-oxoglutarate [2-oxoglutarate(2−)]: CHEBI:16810; formula C5H4O5, charge -2; SMILES O=C([O-])CCC(=O)C(=O)[O-]
- O2 [dioxygen]: CHEBI:15379; formula O2, charge 0; SMILES O=O
Right side:
- a 2'-deoxyadenosine in single-stranded DNA: GENERIC:17896; reactive part dAMP residue (CHEBI:90615)
- formaldehyde: CHEBI:16842; formula CH2O, charge 0; SMILES C=O
- succinate [succinate(2−)]: CHEBI:30031; formula C4H4O4, charge -2; SMILES O=C([O-])CCC(=O)[O-]
- CO2 [carbon dioxide]: CHEBI:16526; formula CO2, charge 0; SMILES O=C=O
- H(+) [hydron]: CHEBI:15378; formula H, charge 1; SMILES [H+]
Reaction SMILES (left to right): *O[C@H]1C[C@H](N2C=NC3=C2N=C[N+](C)=C3N)O[C@@H]1COP(*)(=O)[O-].O=C([O-])CCC(=O)C(=O)[O-].O=O>>*O[C@H]1C[C@H](N2C=NC3=C2N=CN=C3N)O[C@@H]1COP(*)(=O)[O-].[H]C([H])=O.O=C([O-])CCC(=O)[O-].O=C=O.[H+]
Status: approved, chemically balanced.
Gene Ontology function: GO:0035516 broad specificity oxidative DNA demethylase activity
Cross-references: EcoCyc RXN-18737; MetaCyc RXN-18737
Specific form of: a methylated nucleobase within DNA + 2-oxoglutarate + O2 = a nucleobase within DNA + formaldehyde + succinate + CO2 (RHEA:30299)

Enzymes curated in Swiss-Prot (7 proteins, 4 organisms):
- Homo sapiens (Human): ALKBH2, DNA oxidative demethylase ALKBH2 (Q6NS38; physiological direction left-to-right; experimental; PMID:12486230, PMID:16174769, PMID:20714506, PMID:22659876); ALKBH3, Alpha-ketoglutarate-dependent dioxygenase alkB homolog 3 (Q96Q83; physiological direction left-to-right; experimental; PMID:12486230, PMID:16174769, PMID:16858410, PMID:20714506)
- Mus musculus (Mouse): Alkbh2, DNA oxidative demethylase ALKBH2 (Q6P6J4; physiological direction left-to-right; experimental; PMID:16174769); Alkbh3, Alpha-ketoglutarate-dependent dioxygenase alkB homolog 3 (Q8K1E6; physiological direction left-to-right; experimental; PMID:16174769)
- Bos taurus (Bovine): ALKBH3, Alpha-ketoglutarate-dependent dioxygenase alkB homolog 3 (Q32L00; physiological direction left-to-right; by similarity); ALKBH2, DNA oxidative demethylase ALKBH2 (Q58DM4; physiological direction left-to-right; by similarity)
- Rattus norvegicus (Rat): Alkbh3, Alpha-ketoglutarate-dependent dioxygenase alkB homolog 3 (Q5XIC8; physiological direction left-to-right; by similarity)

Literature: PMID:20714506, PMID:12486230, PMID:16174769
